Ortholog: clusterin
KEGG ortholog K17252
Symbol: CLU

Pathways
  Complement and coagulation cascades (map04610)

Functional classification
  KEGG Orthology (KO) > Brite Hierarchies > Protein families: genetic information processing > Chaperones and folding catalysts
  KEGG Orthology (KO) > Brite Hierarchies > Protein families: signaling and cellular processes > Exosome
  Chaperones and folding catalysts > Other chaperones and cochaperones > Others
  Exosome > Exosomal proteins > Exosomal proteins of hepatic cells

Genes in model organisms
  Homo sapiens (human): CLU
  Mus musculus (house mouse): Clu
  Rattus norvegicus (rat): Clu
  Danio rerio (zebrafish): clu

Cross-references
  GO: 0051787

References
  Poon S et al. Clusterin is an ATP-independent chaperone with very broad substrate specificity that stabilizes stressed proteins in a folding-competent state. Biochemistry 39:15953-60 (2000) doi:10.1021/bi002189x
  Shannan B et al. Challenge and promise: roles for clusterin in pathogenesis, progression and therapy of cancer. Cell Death Differ 13:12-9 (2006) doi:10.1038/sj.cdd.4401779
